USP39: innate immunity interactions
Curated in InnateDB. Organism: Homo sapiens.

Phosphorylation of USP39 by SRPK1 (phosphorylation reaction; SRPK1 as enzyme, USP39 as enzyme target). protein kinase assay, PMID 23602568